Reaction: isopimarate (MNXM1371974) + NADP(+) (MNXM5) + 2 H2O (WATER) = isopimara-7,15-dienal (MNXM734844) + O2 (MNXM735438) + NADPH (MNXM738702)
Not balanced or not checked.
Compounds:
- isopimarate (MNXM1371974; chebi:58924), C20H29O2, charge -1, SMILES C=C[C@@]1(C)CC[C@H]2C(=CC[C@@H]3[C@]2(C)CCC[C@@]3(C)C(=O)[O-])C1
- NADP(+) (MNXM5; chebi:58349), C21H25N7O17P3, charge -3, SMILES NC(=O)C1=CC=C[N+]([C@@H]2O[C@H](COP(=O)([O-])OP(=O)([O-])OC[C@H]3O[C@@H](N4C=NC5=C4N=CN=C5N)[C@H](OP(=O)([O-])[O-])[C@@H]3O)[C@@H](O)[C@H]2O)=C1
- H2O (WATER; mnx:WATER), H2O, charge 0, SMILES [H]O[H]
- isopimara-7,15-dienal (MNXM734844; chebi:52485), C20H30O, charge 0, SMILES C=C[C@@]1(C)CC[C@H]2C(=CC[C@@H]3[C@]2(C)CCC[C@@]3(C)C=O)C1
- O2 (MNXM735438; chebi:15379), O2, charge 0, SMILES O=O
- NADPH (MNXM738702; chebi:57783), C21H26N7O17P3, charge -4, SMILES NC(=O)C1=CN([C@@H]2O[C@H](COP(=O)([O-])OP(=O)([O-])OC[C@H]3O[C@@H](N4C=NC5=C4N=CN=C5N)[C@H](OP(=O)([O-])[O-])[C@@H]3O)[C@@H](O)[C@H]2O)C=CC1

The same reaction in each source database:
- SABIO-RK: H+ + NADPH + O2 + Isopimara-7,15-dienal = 2 H2O + NADP+ + Isopimaric acid

Names: abieta-7,13-dien-18-ol hydroxylase
EC numbers: 1.14.14.145 (abieta-7,13-dien-18-ol hydroxylase)
Source identifiers: SABIO-RK 12878
MetaNetX MNXR151335
